Automatic matches of the figure's words to Homo sapiens gene names (unchecked): 107966124, OTP, STS, CP, CDH1, APC, CTNNB1, KIFC3, RHO, AN

Caption: Signaling pathways involved in cell-cell adhesion mediated by E-cadherin in physiological and pathological conditions. a Shortly after their synthesis, cadherins associate with β-catenin and phosphorylation on the RER avoid degradation of uncomplexed cadherins and the pro-region cleavage by furin proteases in the trans-Golgi network. When the cis E-cadherin surface pool increases, pro-domain cleavage induces dimerization, trans homophilic bonding and E-cadherin adhesive activity. Delivery of newly synthesized E-cadherin to the basolateral cell surface should be mediated by Rab 11, golgin-97, Sec5, 6, Protein Associated with Lin Seven 1 (PALS), aquaporin 3 (AQP3), p120-ctn, and possibly β-catenin, via localization at the centrosome. b AJs-disassembly by dysfunction of E-cadherin─catenin complexes (CCC) releases catenins that accumulate in the cytoplasm. β-catenins are then sequestered and phosphorylated by the adenomatous polyposis coli (APC)–axin–glycogen synthase kinase 3β (GSK-3β) complex, inducing their ubiquitination by the E3 ubiquitin-ligase βTrCP subunit for proteosomal degradation. However, if at the same time the Wnt signaling pathway is activated, GSK-3β is repressed and β-catenins are no longer phosphorylated and are translocated to the nucleus where their bind TCF/LEF1 transcription factors and modulate gene expression involved in cell proliferation and migration. Cytoplasmic p120-ctns detached from AJs, in turn, activate Rac1 and Cdc42 through Vav2 (Rho-GEF) and represse Rho, promoting filopodia and lamellipodia projections. PI3K is recruited to the membrane by intact E-cadherin adhesion junctions, where it generates PIP3. This activates Tiam1 (Rho-GEF) and subsequently Rac1 and Cdc42, sequestring the GTPase-activating protein (IQGAP1), avoiding IQGAP-binding to β-catenins, and displacing α-catenins from the CCCs, thereby disrupting the CCC-anchoring to the cytoskeleton. Thus, while the activation of Cdc42 and Rac1 induces the formation of filopodia and lamellipodia respectively, Rho induces the formation of actin stress fibers. Cytoplasmic p120-ctn also can translocate to the nucleus to associate with Kaiso and modulate gene expression
Paper: E-cadherin roles in animal biology: A perspective on thyroid hormone-influence. María Fernanda Izaguirre, et al. Cell Commun Signal. 2016;14:27. PMC5097364, F2
Pathway figure: Signaling pathways involved in cell-cell adhesion mediated by E-cadherin in physiological and pathological conditions
